A compound

Properties:
Formula: C35H41N5O5. CH4SO3
Exact mass: 707.2989
Mol weight: 707.8362

The compound described above: Dihydroergocristine mesylate
KEGG compound C13168

Comment:
Same as: D07833

Cross-references:
CAS: 24730-10-7
PubChem: 585232
ChEBI: 31490
NIKKAJI: J290.056D
